Organism: Homo sapiens
Source: UniProt family, family

Members (4):
- KRTAP2-1, KRTAP2-2, KRTAP2-3, KRTAP2-4

Category: KRTAP type 2